Reaction: D-Glyceraldehyde 3-phosphate + H2O + 3-APADP+ <-> Glycerate 3-phosphate + H+ + APADPH (SABIO-RK)
MetaNetX Reaction: MNXR132482

Apium graveolens: glyceraldehyde-3-phosphate dehydrogenase (NADP+) (EC 1.2.1.9), Q9SNX8.
  H2O + D-Glyceraldehyde 3-phosphate + 3-APADP+ => Glycerate 3-phosphate + H+ + APADPH; tissue leaf; rate law Michaelis-Menten; pH 8.5, 30 °C; Vmax/Km(3-APADP+) 3.5e+06 M^-1 s^-1, Vmax 0.00028 katal g^-1, Km(3-APADP+) 1.6e-05 M, concentration(3-APADP+) 1e-06 to 0.0005 M, concentration(D-Glyceraldehyde 3-phosphate) 0.0012 M